(2R,3E)-phycocyanobilin (cpd41386) in ModelSEED biochemistry

formula C33H36N4O6, charge -2; SMILES C/C=C1C(=C/C2=N/C(=C\c3[nH]c(/C=C4\NC(=O)C(CC)=C4C)c(C)c3CCC(=O)[O-])C(CCC(=O)[O-])=C2C)/NC(=O)[C@@H]/1C; InChIKey XAVVMXGLKJSJDU-GQEYZBMCSA-L

ChEBI 85275

Formed in:
- phycocyanobilin-L-cysteinyl(84)-[C-phycocyanin beta-subunit] <=> (2R,3E)-phycocyanobilin + apo-L-cysteinyl(84)-[C-phycocyanin beta-subunit] (rxn52094)
- phycocyanobilin-L-cysteinyl(84)-[phycoerythrocyanin beta-subunit] <=> (2R,3E)-phycocyanobilin + apo-L-cysteinyl(84)-[phycoerythrocyanin beta-subunit] (rxn52095)
- phycocyanobilin-L-cysteinyl(84)-[allophycocyanin alpha-subunit] <=> (2R,3E)-phycocyanobilin + apo-L-cysteinyl(84)-[allophycocyanin alpha-subunit] (rxn52096)
- phycocyanobilin-L-cysteinyl(84)-[allophycocyanin beta-subunit] <=> (2R,3E)-phycocyanobilin + apo-L-cysteinyl(84)-[allophycocyanin beta-subunit] (rxn52097)
- phycocyanobilin-L-cysteinyl(155)-[C-phycocyanin beta-subunit] <=> (2R,3E)-phycocyanobilin + apo-L-cysteinyl(155)-[C-phycocyanin beta-subunit] (rxn52100)
- phycocyanobilin-L-cysteinyl(155)-[phycoerythrocyanin beta-subunit] <=> (2R,3E)-phycocyanobilin + apo-L-cysteinyl(155)-[phycoerythrocyanin beta-subunit] (rxn52101)
- phycoviolobilin-L-cysteinyl(84)-[phycoerythrocyanin alpha-subunit] <=> (2R,3E)-phycocyanobilin + apo-L-cysteinyl(84)-[phycoerythrocyanin alpha-subunit] (rxn52102)
- phycocyanobilin-L-cysteinyl(84)-[C-phycocyanin alpha-subunit] <=> (2R,3E)-phycocyanobilin + apo-L-cysteinyl(84)-[C-phycocyanin alpha-subunit] (rxn52103)